Regulated entity: SMAD1/5/8/SMAD4
Type: complex
Organism: Homo sapiens
Identifier: SIGNOR-C215
Members: SMAD4, SMAD1/5/8

Curated causal relations that act on it:
- SMAD1/5/8 (protein family: SMAD9, SMAD1, SMAD5) is a component of SMAD1/5/8/SMAD4 (complex).
  Evidence (PMID 20957627; Homo sapiens): Whereas alk5 signalling is mediated by phosphorylation of smad2 and smad3 proteins, alk1 signalling is mediated by smad1, smad5, and smad8. Activated smads form a complex with the common smad (co-smad; smad4 in mammals) and shuttle into the nucleus.
- SMAD4 (SMAD family member 4) is a component of SMAD1/5/8/SMAD4 (complex).
  Evidence (PMID 9436979; Homo sapiens): Bone morphogenetic protein (BMP) receptors signal by phosphorylating Smad1, which then associates with Smad4; this complex moves into the nucleus and activates transcription.
  Evidence (PMID 20957627; Homo sapiens): Whereas alk5 signalling is mediated by phosphorylation of smad2 and smad3 proteins, alk1 signalling is mediated by smad1, smad5, and smad8. Activated smads form a complex with the common smad (co-smad; smad4 in mammals) and shuttle into the nucleus.